# flagellar basal-body rod protein FlgC
KEGG ortholog K02388
Symbol: flgC

## Pathways
- Flagellar assembly (map02040)

## Functional classification
- KEGG Orthology (KO) > Brite Hierarchies > Protein families: signaling and cellular processes > Bacterial motility proteins
- Bacterial motility proteins > Flagellar system > Flagellar assembly proteins > Rod and hook

## Genes in model organisms
- Escherichia coli K-12 MG1655: flgC
- Bacillus subtilis subsp. subtilis 168: flgC
- Pseudomonas aeruginosa PAO1: flgC

## Cross-references
- COG: COG1558

## References
- Elhadad D et al. Flagellin Is Required for Host Cell Invasion and Normal Salmonella Pathogenicity Island 1 Expression by Salmonella enterica Serovar Paratyphi A. Infect Immun 83:3355-68 (2015) doi:10.1128/IAI.00468-15
